(4E)-9,11-dihydroxy-4-methyldotriacont-4-en-3-one (cpd31604) in ModelSEED biochemistry

formula C33H64O3, charge 0, mass 508.867; SMILES CCCCCCCCCCCCCCCCCCCCC[C@@H](O)C[C@H](O)CCC/C=C(\C)C(=O)CC; InChIKey JLBXXJBUZHUUFY-VCYCBOLBSA-N

Synonyms: C33-phthiodiolenone A

MetaCyc CPD-18637

Formed in:
- H+ + (4E,9R,11R)-9,11-dihydroxy-2,4-dimethyl-3-oxodotriacont-4-enoate => CO2 + (4E)-9,11-dihydroxy-4-methyldotriacont-4-en-3-one (rxn48022)
Consumed in:
- NADPH + H+ + (4E)-9,11-dihydroxy-4-methyldotriacont-4-en-3-one => NADP + 9,11-dihydroxy-4-methyldotriacontan-3-one (rxn48184)